Organism: Homo sapiens

Complexes listed under this subunit:
- [this subunit] x5 [PDB; PDB:7pkb, PDB:8wv5, PDB:7pk9, PDB:7pkf, PDB:7pkd, PDB:7pkg, PDB:7pke, PDB:3pvo]

Subunit: CRP